Pathway figure: HEDGEHOG SIGNALING IN CHOLANGIOCYTES
Paper: HEDGEHOG SIGNALING IN CHOLANGIOCYTES. Alessia Omenetti, et al. Curr Opin Gastroenterol. ;27(3):268-275. PMC3636549, F3
Text mining of the figure suggests these Homo sapiens genes: PDGFD, PDGFB, MET, PDGFA, PDGFC

Caption: When an insult occurs, cholangiocytes acquire the so called “reactive phenotype” which has 4 key features: (1) reduced apoptosis/increased proliferation (which results in the expansion of ductular cell populations); (2) enhanced secretion of chemokines and cytokines (which recruit immune cells promoting periductular inflammation); (3) generation of pro-fibrogenic factors such as PDGFBB (that drive the accumulation and activation of matrix producing myofibroblasts); (4) loss of epithelial features and gain of more mesenchymal phenotype, so-called Epithelial-to-Mesenchymal Transition, EMT (which blocks epithelial differentiation and contributes to biliary fibrosis). These reactive cholangiocytes and the cells that they recruited produce Hh ligands. The Hh ligands, in turn, feedback and re-enforce the reactive ductular phenotype by acting as a) profibrogenic, b) proinflammatory, c) trophic, and d) EMT inducing signals. The Hh-enriched microenvironment thus perpetuates the ductular reaction. Because the Hh pathway drives the acquisition/perpetuation of a reactive phenotype in cholangiocytes, it is now recognized as a key player in all conditions characterized by cholangiocyte activation and ductular reaction.
